echinocandin B nucleus (cpd33835) in ModelSEED biochemistry

formula C34H51N7O15, charge 0, mass 798.823; SMILES C[C@@H](O)[C@@H]1NC(=O)[C@H]([C@H](O)[C@@H](O)c2ccc(O)cc2)NC(=O)[C@@H]2C[C@@H](O)CN2C(=O)[C@H]([C@@H](C)O)NC(=O)[C@@H](N)C[C@@H](O)[C@@H](O)NC(=O)[C@@H]2[C@@H](O)[C@@H](C)CN2C1=O; InChIKey BLKJKIJFNJAQIZ-UMDMRRTDSA-N

MetaCyc CPD-17775

Formed in:
- H2O + echinocandin B <=> H+ + Linoleate + echinocandin B nucleus (rxn40799, EC 3.5.1.-)
- cilofungin => echinocandin B nucleus (rxn42558)
- anidulafungin => echinocandin B nucleus (rxn44725)